Ubiquinone biosynthesis in Schizosaccharomyces pombe (strain 972 / ATCC 24843) (Fission yeast)

Class: Cofactor biosynthesis

Member: Ubiquinone biosynthesis O-methyltransferase, mitochondrial, gene coq3, UniProt O74421, EC 2.1.1.64, 2.1.1.-, 2.1.1.114
  3,4-dihydroxy-5-(all-trans-decaprenyl)benzoate + S-adenosyl-L-methionine = 4-hydroxy-3-methoxy-5-(all-trans-decaprenyl)benzoate + S-adenosyl-L-homocysteine + H(+) [RHEA:44492]
  a 3-demethylubiquinone + S-adenosyl-L-methionine = a ubiquinone + S-adenosyl-L-homocysteine [RHEA:81215]
  3-demethylubiquinol-10 + S-adenosyl-L-methionine = ubiquinol-10 + S-adenosyl-L-homocysteine + H(+) [RHEA:44412]
  Cofactors: Mg(2+)
  Location: Mitochondrion inner membrane; Peripheral membrane protein; Matrix side
  Function: O-methyltransferase required for two non-consecutive steps during ubiquinone biosynthesis. Catalyzes the 2 O-methylation of 3,4-dihydroxy-5-(all-trans-decaprenyl)benzoic acid into 4-hydroxy-3-methoxy-5-(all-trans-decaprenyl)benzoic acid. Also catalyzes the last step of ubiquinone biosynthesis by mediating methylation of 3-demethylubiquinone into ubiquinone. Also able to mediate the methylation of 3-demethylubiquinol-10 into ubiquinol-10.
  Evidence for the pathway: experimental (PMID:24911838)
Member: Ubiquinone biosynthesis protein coq4, mitochondrial, gene coq4, UniProt O94453, EC 4.1.1.130
  4-hydroxy-3-methoxy-5-(all-trans-decaprenyl)benzoate + H(+) = 2-methoxy-6-(all-trans-decaprenyl)phenol + CO2 [RHEA:81275]
  Cofactors: Zn(2+)
  Location: Mitochondrion inner membrane; Peripheral membrane protein; Matrix side
  Function: Lyase that catalyzes the C1-decarboxylation of 4-hydroxy-3-methoxy-5-(all-trans-decaprenyl)benzoic acid into 2-methoxy-6-(all-trans-decaprenyl)phenol during ubiquinone biosynthesis.
  Evidence for the pathway: experimental (PMID:24911838)
Member: 2-methoxy-6-polyprenyl-1,4-benzoquinol methylase, mitochondrial, gene coq5, UniProt P87230, EC 2.1.1.201
  2-methoxy-6-(all-trans-decaprenyl)benzene-1,4-diol + S-adenosyl-L-methionine = 5-methoxy-2-methyl-3-(all-trans-decaprenyl)benzene-1,4-diol + S-adenosyl-L-homocysteine + H(+) [RHEA:44764]
  Location: Mitochondrion inner membrane; Peripheral membrane protein; Matrix side
  Evidence for the pathway: experimental (PMID:24911838)
Member: Ubiquinone biosynthesis monooxygenase COQ6, mitochondrial, gene coq6, UniProt Q9Y7Z9, EC 1.14.15.45, 1.14.15.46
  4-hydroxy-3-(all-trans-decaprenyl)benzoate + 2 reduced [2Fe-2S]-[ferredoxin] + O2 + 2 H(+) = 3,4-dihydroxy-5-(all-trans-decaprenyl)benzoate + 2 oxidized [2Fe-2S]-[ferredoxin] + H2O [RHEA:81259]
  2-methoxy-6-(all-trans-decaprenyl)phenol + 2 reduced [2Fe-2S]-[ferredoxin] + O2 + 2 H(+) = 2-methoxy-6-(all-trans-decaprenyl)benzene-1,4-diol + 2 oxidized [2Fe-2S]-[ferredoxin] + H2O [RHEA:81295]
  Cofactors: FAD
  Location: Mitochondrion inner membrane; Peripheral membrane protein; Matrix side
  Function: FAD-dependent monooxygenase required for two non-consecutive steps during ubiquinone biosynthesis. Required for the C5-ring hydroxylation during ubiquinone biosynthesis by catalyzing the hydroxylation of 4-hydroxy-3-(all-trans-decaprenyl)benzoic acid to 3,4-dihydroxy-5-(all-trans-decaprenyl)benzoic acid. Also acts downstream of COQ4, for the C1-hydroxylation during ubiquinone biosynthesis by catalyzing the hydroxylation of 2-methoxy-6-(all-trans-decaprenyl)phenol to 2-methoxy-6-(all-trans-decaprenyl)benzene-1,4-diol. The electrons required for the hydroxylation reaction are funneled indirectly to coq6 from NADPH via a ferredoxin/ferredoxin reductase system.
  Evidence for the pathway: experimental (PMID:24911838)
Member: 5-demethoxyubiquinone hydroxylase, mitochondrial, gene coq7, UniProt O74826, EC 1.14.99.60, 1.14.13.253
  a 5-methoxy-2-methyl-3-(all-trans-polyprenyl)benzene-1,4-diol + AH2 + O2 = a 3-demethylubiquinol + A + H2O [RHEA:50908] PMID:18808426
  a 5-methoxy-2-methyl-3-(all-trans-polyprenyl)benzoquinone + NADH + O2 => a 3-demethylubiquinone + NAD(+) + H2O [RHEA:81211]
  Cofactors: Fe cation
  Location: Mitochondrion inner membrane; Peripheral membrane protein; Matrix side
  Function: Catalyzes the hydroxylation of 2-polyprenyl-3-methyl-6-methoxy-1,4-benzoquinol (DMQH2) during ubiquinone biosynthesis (PubMed:18808426). Also catalyzes the hydroxylation of the 5-methoxy-2-methyl-3-(all-trans-polyprenyl)benzoquinone at the C6 position and participates in the biosynthesis of ubiquinone (By similarity).
  Evidence for the pathway: experimental (PMID:18808426, PMID:24911838)
Member: Atypical kinase COQ8, mitochondrial, gene coq8, UniProt Q92338, EC 2.7.-.-
  Location: Mitochondrion
  Function: Atypical kinase involved in the biosynthesis of coenzyme Q, also named ubiquinone, an essential lipid-soluble electron transporter for aerobic cellular respiration (By similarity). Its substrate specificity is still unclear: may act as a protein kinase that mediates phosphorylation of coq3 (By similarity). According to other reports, acts as a small molecule kinase, possibly a lipid kinase that phosphorylates a prenyl lipid in the ubiquinone biosynthesis pathway, as suggested by its ability to bind coenzyme Q lipid intermediates (By similarity).
  Evidence for the pathway: experimental (PMID:24911838)
Member: Ubiquinone biosynthesis protein coq9, mitochondrial, gene coq9, UniProt O13850
  Location: Mitochondrion
  Function: Membrane-associated protein that warps the membrane surface to access and bind aromatic isoprenes with high specificity, including ubiquinone (CoQ) isoprene intermediates and presents them directly to coq7, therefore facilitating the coq7-mediated hydroxylase step. Participates in the biosynthesis of coenzyme Q, also named ubiquinone, an essential lipid-soluble electron transporter for aerobic cellular respiration.
  Evidence for the pathway: by similarity
Member: Decaprenyl-diphosphate synthase subunit 2, gene dlp1, UniProt O13851, EC 2.5.1.91
  7 isopentenyl diphosphate + (2E,6E)-farnesyl diphosphate = all-trans-decaprenyl diphosphate + 7 diphosphate [RHEA:27802]
  Location: Mitochondrion
  Evidence for the pathway: experimental (PMID:24911838)
Member: Decaprenyl-diphosphate synthase subunit 1, gene dps1, UniProt O43091, EC 2.5.1.91
  7 isopentenyl diphosphate + (2E,6E)-farnesyl diphosphate = all-trans-decaprenyl diphosphate + 7 diphosphate [RHEA:27802]
  Cofactors: Mg(2+)
  Location: Mitochondrion
Member: 4-hydroxybenzoate polyprenyltransferase, mitochondrial, gene ppt1, UniProt Q10252, EC 2.5.1.39
  an all-trans-polyprenyl diphosphate + 4-hydroxybenzoate = a 4-hydroxy-3-(all-trans-polyprenyl)benzoate + diphosphate [RHEA:44504] PMID:11092853
  Cofactors: Mg(2+)
  Location: Mitochondrion. Mitochondrion inner membrane; Multi-pass membrane protein; Matrix side
  Function: Catalyzes the prenylation of para-hydroxybenzoate (PHB) with an all-trans polyprenyl group. Mediates the second step in the final reaction sequence of coenzyme Q (CoQ) biosynthesis, which is the condensation of the polyisoprenoid side chain with PHB, generating the first membrane-bound Q intermediate.
  Evidence for the pathway: curator inference (PMID:24911838)
